Target: SLC67A1-AS
Organism: Homo sapiens
Identifier: Q8N1D0
Protein name: Uncharacterized protein SLC67A1-AS

Regulation collected from pathway and interaction resources:
ESR1 (Estrogen receptor) regulates transcription of SLC67A1-AS [HTRIdb; PMID 18414489]
MYC (Myc proto-oncogene protein) regulates transcription of SLC67A1-AS [HTRIdb; PMID 18414489]